# hsa-miR-6869-3p

Organism: Homo sapiens
Source: miRTarBase
Content: experimentally tested microRNA to target interactions; genes are those of the organism named

Weak evidence from HITS-CLIP, PMID 19536157 (2):
CPT1A, FKTN

Weak evidence from HITS-CLIP, PMID 23313552 (2):
AGAP1, RCC2

Weak evidence from HITS-CLIP, PMID 23824327 (1):
- H2AC12 (H2A clustered histone 12)

Weak evidence from HITS-CLIP, PMID 24906430 (1):
- LINC03040 (long independently transcribed non-coding RNA 3040)

Weak evidence from PAR-CLIP, PMID 20371350 (3):
LETMD1, NFIX, TSPAN10

Weak evidence from PAR-CLIP, PMID 23446348 (1):
DRAXIN

Weak evidence from PAR-CLIP, PMID 23592263 (1):
PDZD4

Weak evidence from PAR-CLIP, PMID 26701625 (4):
ZNF787, JUND, KLF2, PTBP1
